Model for role of Hippo pathway in stress responses
The Hippo pathway promotes cell survival in response to chemical stress. F Di Cara, et al. Cell Death Differ. 2015 Sep;22(9):1526-1539. PMC4532776, F7

Model for role of Hippo pathway in stress responses. Xenobiotic and other forms of stress induce an apoptotic stimulus driven by Yki, which interacts with the stress response transcription factor p53. The strong apoptotic response needs to be modulated in order to prevent cell death and tissue degeneration. The Hippo pathway is activated in the presence of cellular stress and acts as negative regulator of Yki/p53-induced cell death
